MNXR164573: 1-carboxybiuret hydrolase

Reaction: 3-oxo-3-ureidopropanoate + H2O = NH4(+) + 1-carboxymalonamate
Mass and charge balanced.
Compounds:
- 3-oxo-3-ureidopropanoate (MNXM1891; chebi:58775), C4H5N2O4, charge -1, SMILES NC(=O)NC(=O)CC(=O)[O-]
- H2O (WATER; mnx:WATER), H2O, charge 0, SMILES [H]O[H]
- NH4(+) (MNXM729302; chebi:28938), H4N, charge 1, SMILES [H][N+]([H])([H])[H]
- 1-carboxymalonamate (MNXM819197; metacycM:CPD-21689), C4H3NO5, charge -2, SMILES O=C([O-])CC(=O)NC(=O)[O-]
EC numbers: 3.5.1.131 (1-carboxybiuret hydrolase)

The same reaction in each source database:
- MetaCyc RXN-20067: ureidomalonate + H2O => 1-carboxymalonamate + ammonium
